Pathway: chorismate biosynthesis
Organism: Brucella anthropi (strain ATCC 49188 / DSM 6882 / CCUG 24695 / JCM 21032 / LMG 3331 / NBRC 15819 / NCTC 12168 / Alc 37) (Ochrobactrum anthropi)

Class: Metabolic intermediate biosynthesis

Sub-pathway: chorismate from D-erythrose 4-phosphate and phosphoenolpyruvate
Step 2 of 7: 3-dehydroquinate synthase, gene aroB (Oant_0910), UniProt A6WXC7, EC 4.2.3.4
  7-phospho-2-dehydro-3-deoxy-D-arabino-heptonate = 3-dehydroquinate + phosphate [RHEA:21968]
  Cofactors: Co(2+), Zn(2+), NAD(+)
  Location: Cytoplasm
  Function: Catalyzes the conversion of 3-deoxy-D-arabino-heptulosonate 7-phosphate (DAHP) to dehydroquinate (DHQ).
  Evidence for the pathway: by sequence model
Step 6 of 7: 3-phosphoshikimate 1-carboxyvinyltransferase, gene aroA (Oant_0031), UniProt A6WUV8, EC 2.5.1.19
  3-phosphoshikimate + phosphoenolpyruvate => 5-O-(1-carboxyvinyl)-3-phosphoshikimate + phosphate [RHEA:21256]
  Location: Cytoplasm
  Evidence for the pathway: by sequence model
Step 7 of 7: Chorismate synthase, gene aroC (Oant_0539), UniProt A6WWB6, EC 4.2.3.5
  5-O-(1-carboxyvinyl)-3-phosphoshikimate = chorismate + phosphate [RHEA:21020]
  Cofactors: FMNH2
  Function: Catalyzes the anti-1,4-elimination of the C-3 phosphate and the C-6 proR hydrogen from 5-enolpyruvylshikimate-3-phosphate (EPSP) to yield chorismate, which is the branch point compound that serves as the starting substrate for the three terminal pathways of aromatic amino acid biosynthesis. This reaction introduces a second double bond into the aromatic ring system.
  Evidence for the pathway: by sequence model
